Ortholog: nitric oxide reductase FlRd-NAD(+) reductase
KEGG ortholog K12265
Symbol: norW
EC: 1.18.1.-

[Functional classification]
- KEGG Orthology (KO) > Not Included in Pathway or Brite > Unclassified: metabolism > Enzymes with EC numbers

[Genes in model organisms]
- Escherichia coli K-12 MG1655: norW

[Cross-references]
- COG: COG0446

[References]
- Gardner AM et al. Flavorubredoxin, an inducible catalyst for nitric oxide reduction and detoxification in Escherichia coli. J Biol Chem 277:8172-7 (2002) PMID:11751865
